ATG4A (ATG4 autophagy related 4 homolog A (S. cerevisiae))
Signalling relations curated in SPIKE. Organism: Homo sapiens.

Upstream: ROS/RNS inhibits (-) ATG4A. oxidation of critical Cys in catalytic site [Scherz-Shouval 2007, PMID 17347651]
Downstream: ATG4A activates (+) GABARAPL2 by proteolytic processing [Scherz-Shouval 2003, PMID 12473658]
Downstream: ATG4A inhibits (-) GATE-16-PE by proteolytic processing, acting on PE. delipidation enables recycling of GATE-16 [Scherz-Shouval 2003, PMID 12473658]